BAY 60-6583
Mus musculus, Comparative Toxicogenomics Database, MeSH C518875

BAY 60-6583 results in increased expression of protein:
- Cxcl12, Fgf2 (PMID 27590504)
- Adora2b (PMID 35143882)

BAY 60-6583 results in increased phosphorylation of protein:
- Mapk1, Mapk3 (PMID 27590504)

BAY 60-6583 results in increased expression of mRNA:
- Adora2b (PMID 35143882)

BAY 60-6583 results in decreased expression of mRNA:
- Il1b (PMID 35143882)

BAY 60-6583 results in decreased expression of protein:
- Il6 (PMID 35143882)

Interactions in context:
- BAY 60-6583 promotes the reaction [Ethanol results in increased expression of ADORA2B mRNA] (PMID 35143882)
- BAY 60-6583 promotes the reaction [Ethanol results in increased expression of ADORA2B protein] (PMID 35143882)
- 1-propyl-8-(4-sulfophenyl)xanthine inhibits the reaction [[BAY 60-6583 co-treated with cobaltous chloride] results in increased expression of CXCL12 protein] (PMID 27590504)
- 1-propyl-8-(4-sulfophenyl)xanthine inhibits the reaction [BAY 60-6583 results in increased expression of CXCL12 protein] (PMID 27590504)
- [BAY 60-6583 co-treated with cobaltous chloride] results in increased expression of CXCL12 protein (PMID 27590504)
- 1-propyl-8-(4-sulfophenyl)xanthine inhibits the reaction [BAY 60-6583 results in increased expression of FGF2 protein] (PMID 27590504)
- [BAY 60-6583 co-treated with cobaltous chloride] results in increased expression of FGF2 protein (PMID 27590504)
- BAY 60-6583 inhibits the reaction [Ethanol results in increased activity of GPT protein] (PMID 35143882)
- BAY 60-6583 inhibits the reaction [Ethanol results in increased expression of IL1B mRNA] (PMID 35143882)
- BAY 60-6583 inhibits the reaction [Ethanol results in increased expression of IL1B protein] (PMID 35143882)
- BAY 60-6583 inhibits the reaction [Ethanol results in increased expression of IL6 mRNA] (PMID 35143882)
- BAY 60-6583 inhibits the reaction [Ethanol results in increased expression of IL6 protein] (PMID 35143882)
- BAY 60-6583 inhibits the reaction [Ethanol results in increased expression of TNF mRNA] (PMID 35143882)
- BAY 60-6583 inhibits the reaction [Ethanol results in increased expression of TNF protein] (PMID 35143882)

Effects on cell and tissue processes:
- BAY 60-6583 affects cAMP biosynthetic process, in Liver (PMID 35143882)
- [BAY 60-6583 affects cAMP biosynthetic process] which results in increased abundance of Cyclic AMP, in Liver (PMID 35143882)
- BAY 60-6583 inhibits the reaction [[Ethanol affects cAMP biosynthetic process] which results in decreased abundance of Cyclic AMP], in Liver (PMID 35143882)
- BAY 60-6583 results in increased cell population proliferation, in Skin, Cell Line, Tumor (PMID 27590504)
- plerixafor inhibits the reaction [BAY 60-6583 results in increased cell population proliferation], in Skin, Cell Line, Tumor (PMID 27590504)
- BAY 60-6583 inhibits the reaction [Ethanol results in increased L-aspartate:2-oxoglutarate aminotransferase activity], in Serum (PMID 35143882)
- BAY 60-6583 inhibits the reaction [[Acetaminophen results in increased regulation of macrophage activation] which results in decreased negative regulation of inflammatory response], in Liver, Kupffer Cells (PMID 35292334)
- BAY 60-6583 inhibits the reaction [Acetaminophen results in increased negative regulation of macrophage chemotaxis], in Liver, Kupffer Cells (PMID 35292334)
- BAY 60-6583 inhibits the reaction [Acetaminophen results in increased positive regulation of apoptotic DNA fragmentation], in Liver (PMID 35292334)
- BAY 60-6583 inhibits the reaction [[Acetaminophen results in increased regulation of macrophage activation] which results in increased positive regulation of inflammatory response], in Liver, Kupffer Cells (PMID 35292334)
- BAY 60-6583 inhibits the reaction [Acetaminophen results in increased positive regulation of mitochondrial membrane permeability involved in apoptotic process], in Liver (PMID 35292334)
- BAY 60-6583 inhibits the reaction [[Acetaminophen results in increased positive regulation of mitochondrial membrane permeability involved in apoptotic process] which results in decreased protein localization to mitochondrion], in Liver (PMID 35292334)
- BAY 60-6583 inhibits the reaction [[[Acetaminophen results in increased positive regulation of mitochondrial membrane permeability involved in apoptotic process] which results in decreased protein localization to mitochondrion] which affects the localization of AIFM1 protein], in Liver (PMID 35292334)
- BAY 60-6583 inhibits the reaction [[[Acetaminophen results in increased positive regulation of mitochondrial membrane permeability involved in apoptotic process] which results in decreased protein localization to mitochondrion] which affects the localization of DIABLO protein], in Liver (PMID 35292334)
- BAY 60-6583 inhibits the reaction [Acetaminophen results in increased positive regulation of monocyte chemotaxis], in Liver, Monocytes (PMID 35292334)
- BAY 60-6583 inhibits the reaction [Acetaminophen results in increased positive regulation of neutrophil chemotaxis], in Liver, Neutrophils (PMID 35292334)
- BAY 60-6583 inhibits the reaction [Acetaminophen results in increased regulation of macrophage activation], in Liver, Kupffer Cells (PMID 35292334)
